Reaction: 5alpha-Pregnan-3alpha,21-diol-20-one + NADP(+) = 5alpha-dihydrodeoxycorticosterone + NADPH
Not balanced or not checked.

The same reaction in each source database:
- SABIO-RK: NADP+ + 5alpha-Pregnan-3alpha,21-diol-20-one = H+ + NADPH + 5alpha-Pregnane-21-ol-3,20-dione

Names: 3(or 17)alpha-hydroxysteroid dehydrogenase; 3alpha-hydroxysteroid dehydrogenase (Re-specific); 3alpha-hydroxysteroid 3-dehydrogenase
EC numbers: 1.1.1.209 (3(or 17)alpha-hydroxysteroid dehydrogenase); 1.1.1.213 (3alpha-hydroxysteroid dehydrogenase (Re-specific)); 1.1.1.357 (3alpha-hydroxysteroid 3-dehydrogenase)
Source identifiers: SABIO-RK 13066
MetaNetX MNXR131720
